ABF1 (SGD:S000001595)
Organism: Saccharomyces cerevisiae S288C
Type: Gene Ontology causal activity model

Annotated activities:
- ABF1 has DNA replication origin binding [direct assay: PMID 16824194]
- ABF1 has DNA-binding transcription activator activity, RNA polymerase II-specific [direct assay: PMID 7663308]
- ABF1 has RNA polymerase II cis-regulatory region sequence-specific DNA binding [direct assay: PMID 7663308]
- ABF1 acts in silent mating-type cassette heterochromatin formation [mutant phenotype: PMID 16908533]
- ABF1 acts in global genome nucleotide-excision repair [mutant phenotype: PMID 10601031]
- ABF1 acts in DNA-templated DNA replication [direct assay: PMID 11756546]
- ABF1 acts in negative regulation of transcription by RNA polymerase II [mutant phenotype: PMID 15192094]
- ABF1 acts in positive regulation of transcription by RNA polymerase II [mutant phenotype: PMID 15192094]
- ABF1 acts in chromatin remodeling [genetic interaction: PMID 10684934]
- ABF1 has sequence-specific DNA binding [high throughput direct assay: PMID 19111667]
- ABF1 has sequence-specific DNA binding, bending [direct assay: PMID 8206955]
- ABF1 has zinc ion binding [automatically integrated combinatorial: PMID 30358795]
Other statements:
- ABF1 (located in nucleus) [mutant phenotype: PMID 15522095]
- ABF1 (part of nucleotide-excision repair factor 4 complex) [direct assay: PMID 10601031]